Bet1l (MGI:MGI:1913128)
GO-CAM causal activity model. Organism: Mus musculus.

Annotated activities:
- Bet1l has SNAP receptor activity [direct assay: PMID 9242691]
Other statements:
- Bet1l (located in Golgi membrane) [direct assay: PMID 9242691]
- Bet1l (located in Golgi stack) [direct assay: PMID 12682051]